# cAMP-responsive element modulator (gene CREM, UniProt Q1LZH5, BMDBP01990)

Organism: Bos taurus
Type: enzyme
General function: Involved in protein dimerization activity
Specific function: Transcriptional regulator that binds the cAMP response element (CRE), a sequence present in many viral and cellular promoters. Isoforms are either transcriptional activators or repressors. Isoform 1 and isoform 2 are transcriptional activators. Plays a role in spermatogenesis and is involved in spermatid maturation (By similarity).

## Associated metabolites
Cyclic AMP